A KEGG ortholog group

[Reactions catalysed]
- D-erythro-3-Hydroxyaspartate <=> Iminoaspartate + H2O (R13464)

[Pathways]
- Glyoxylate and dicarboxylate metabolism (map00630)
- Metabolic pathways (map01100)
- Microbial metabolism in diverse environments (map01120)

This ortholog is (3S)-3-hydroxy-D-aspartate dehydratase.
KEGG ortholog K28180
Symbol: bhcB
EC: 4.2.1.184

[Cross-references]
- COG: COG1171

[References]
- Schada von Borzyskowski L et al. Marine Proteobacteria metabolize glycolate via the beta-hydroxyaspartate cycle. Nature 575:500-504 (2019) PMID:31723261
